Possible Homo sapiens genes, matched automatically to the figure's text: HNF4A, PPARA, FAS
Possible Mus musculus genes, matched automatically to the figure's text: Hnf4a, Ppara, Acc, Fas

Caption: Relationship between AMPK signaling pathway and lipid metabolism in laying hen hepatocytes. The figure shows the ways and methods of activating the AMPK signaling pathway (indicated by the blue arrows). Activated AMPK may ameliorate hepatocytes steatosis by upregulating the mRNA levels of fatty acid oxidation–related genes such as CPT1 and PPARα and downregulating the mRNA levels of lipid synthesis-related genes such as SREBP1, ACC, FAS, HMGR, GPAT, and HNF4α (green arrows indicate promotion, red lines represent inhibition).
Paper: Activation of AMP-activated protein kinase signaling pathway ameliorates steatosis in laying hen hepatocytes. Kun Zhang, et al. Poult Sci. 2021 Mar;100(3):100805. PMC7936166, F7
Pathway figure: Relationship between AMPK signaling pathway and lipid metabolism in laying hen hepatocytes
